SUMO1P1: innate immunity interactions
Curated in InnateDB. Organism: Homo sapiens.

- ACTN3 interacts with SUMO1P1 (physical association). two hybrid, PMID 25416956
- TRIM23 interacts with SUMO1P1 (physical association). two hybrid, PMID 25416956